Organism: Homo sapiens

Complexes listed under this subunit:
1. [this subunit] x4 [Guide2Pharma, PDB; PMID 11726197, 26774084, 17452338, 26398856, 17095587; PDB:4d5m]

Subunit: GNRH1